Pathway figure: Can Nimesulide Nanoparticles Be a Therapeutic Strategy for the Inhibition of the KRAS/PTEN Signaling Pathway in Pancreatic Cancer?
Paper: Can Nimesulide Nanoparticles Be a Therapeutic Strategy for the Inhibition of the KRAS/PTEN Signaling Pathway in Pancreatic Cancer?. Roseane Guimarães Ferreira, et al. Front Oncol. 2021;11:594917. PMC8329661, F2
Automatic matches of the figure's words to Homo sapiens gene names (unchecked): BAX, TP53, CDKN2A, APAF1, CDK6, CDK4

Caption: Inactivation of tumor suppressor genes via CDKN2A, TP53, and SMAD4. 1: CDKN2A (cyclin-dependent 2K kinase inhibitor) is a tumor suppressor gene that is found to be mutated usually in PanIN-2 lesions. This gene encodes the p16 protein that binds to cyclin dependent kinase 4/6 (Cdk4/6), interrupting the cell cycle in the G1 phase. The inactivation of CDKN2A causes the functional deactivation of the p16 protein and, consequently, increased cell proliferation, contributing to tumor formation and growth; 2: TP53 (tumor protein p53) is the tumor suppressor gene that activates target genes (p21, Bax, Apaf-1) in response to cell oxidative stress and DNA damage, participating in the control of cell growth and apoptosis through gene transcription. The inactivation of this gene causes dysregulation of the cell cycle and worsening of neoplastic lesions; 3: The SMAD4 (mothers against decapentaplegic homolog 4) is located on chromosome 18q and encodes the beta transcription factor (TGF-b) involved in the regulation of important cellular functions, such as tissue differentiation, cell proliferation, migration, and apoptosis. Inactivation of SMAD4 results in the interruption of the normal cell cycle, contributing to tumor metastasis. From: Author.
